Organism: Homo sapiens
Category: Metabolite Pathway / Drug Action

Summary
Levomethadyl acetate (also known as LAAM) is a synthetic synthetic opioid analgesic with multiple actions quantitatively similar to those as morphine, the most prominent of which involve the central nervous system and organs composed of smooth muscle. However, levomethadyl acetate is more active and more toxic than morphine. Levomethadyl acetate can bind to mu-type opioid receptor to activate associated G-protein in the sensory neurons of central nervous system (CNS), which will reduce the level of intracellular cAMP by inhibiting adenylate cyclase. The binding of levomethadyl acetate will eventually lead to reduced pain because of decreased nerve conduction and release of neurotransmitter. Therefore, methadyl acetate can reduce nerve conduction and decrease neurotransmitter release; so that perception of pain signals can be blocked. Levomethadyl acetate can also open calcium-dependent inwardly rectifying potassium channels (OP1 receptor agonist) to reduce neuronal excitability as well as lead to hyperpolarization.

Proteins
Sodium/potassium-transporting ATPase subunit alpha-3 (ATP1A3, P13637); Alpha-1A adrenergic receptor (ADRA1A, P35348); Glutamate [NMDA] receptor subunit 3A (GRIN3A, Q8TCU5); Sodium channel subunit beta-1 (SCN1B, Q07699); ATPase, (Na+)/K+ transporting, beta 4 polypeptide (B7ZKV8); Beta-endorphin (POMC, P01203); Sodium channel protein type 10 subunit alpha (SCN10A, Q9Y5Y9); Sodium/potassium-transporting ATPase subunit gamma (FXYD2, P54710); Sodium/potassium-transporting ATPase subunit beta-3 (ATP1B3, P54709); Sodium-dependent noradrenaline transporter (SLC6A2, P23975); Neuroendocrine convertase 2 (PCSK2, P16519); Neuronal acetylcholine receptor subunit alpha-4 (CHRNA4, P43681); Pro-opiomelanocortin (POMC, P01189); D(1A) dopamine receptor (DRD1, P21728); Neuronal acetylcholine receptor subunit beta-2 (CHRNB2, P17787); Sodium-dependent serotonin transporter (SLC6A4, P31645); Sodium/potassium-transporting ATPase subunit beta-1 (ATP1B1, P05026); Sodium/potassium-transporting ATPase subunit beta-2 (ATP1B2, P14415); Sodium/potassium-transporting ATPase subunit alpha-4 (ATP1A4, Q13733); Sodium/potassium-transporting ATPase subunit alpha-1 (ATP1A1, P05023); Voltage-dependent calcium channel subunit alpha-2/delta-2 (CACNA2D2, Q9NY47); Sodium-dependent dopamine transporter (SLC6A3, Q01959); Voltage-dependent P/Q-type calcium channel subunit alpha-1A (CACNA1A, O00555); Mu-type opioid receptor (OPRM1, P35372); Glutamate [NMDA] receptor subunit zeta-1 (GRIN1, Q05586); 5-hydroxytryptamine receptor 1A (HTR1A, P08908); Voltage-dependent L-type calcium channel subunit beta-1 (CACNB1, Q02641); Kv channel-interacting protein 2 (KCNIP2, Q9NS61); Glutamate [NMDA] receptor subunit epsilon-1 (GRIN2A, Q12879); Potassium voltage-gated channel subfamily D member 2 (KCND2, Q9NZV8); Sodium/potassium-transporting ATPase subunit alpha-2 (ATP1A2, P50993)

Metabolites
Adenosine diphosphate; Adenosine triphosphate; Calcium; Dopamine; Levomethadyl Acetate; Norepinephrine; Phosphate; Potassium; Serotonin; Sodium; Water

Steps
1. Transport: Potassium [Cytoplasm] => Potassium [Extracellular Space]; transporter: Nicotinic Acetylcholine Receptor (CHRNB2, CHRNA4), Voltage Gated Potassium Channel (KCND2, KCNIP2)
2. Transport: Sodium [Extracellular Space] => Sodium [Cytoplasm]; transporter: Sodium channel (SCN10A, SCN1B), Nicotinic Acetylcholine Receptor (CHRNB2, CHRNA4)
3. Transport: Calcium [Extracellular Space] => Calcium [Cytoplasm]; transporter: L type Calcium channel (CACNA2D2, CACNB1, CACNA1A), Nicotinic Acetylcholine Receptor (CHRNB2, CHRNA4), Glutamate receptor ionotropic (GRIN3A, GRIN2A, GRIN1)
4. Transport: Norepinephrine => Norepinephrine [Extracellular Space]
5. Transport: Sodium [Extracellular Space] + Norepinephrine [Extracellular Space] => Norepinephrine + Sodium; transporter: Sodium-dependent noradrenaline transporter (SLC6A2)
6. Transport: Serotonin => Serotonin [Extracellular Space]
7. Transport: Sodium [Extracellular Space] + Serotonin [Extracellular Space] => Serotonin + Sodium; transporter: Sodium-dependent serotonin transporter (SLC6A4)
8. Transport: Sodium [Extracellular Space] + Dopamine [Extracellular Space] => Dopamine + Sodium; transporter: Sodium-dependent dopamine transporter (SLC6A3)
9. Transport: Dopamine => Dopamine [Extracellular Space]
10. Adenosine triphosphate [Neuron, Cytoplasm] + Water [Neuron, Cytoplasm] + 3 Sodium [Neuron, Cytoplasm] + 2 Potassium [Neuron, Extracellular Space] => Adenosine diphosphate [Neuron, Cytoplasm] + Phosphate [Neuron, Cytoplasm] + 3 Sodium [Neuron, Extracellular Space] + 2 Potassium [Neuron, Cytoplasm]; catalyst: Sodium/potassium ATPase (ATP1A3, ATP1A2, FXYD2, ATP1B3, ATP1A4, ATP1B2, ATP1B1, ATP1A1) in Cell Membrane; EC 3.6.3.9
11. Pro-opiomelanocortin (POMC) => Beta-endorphin (POMC); catalyst: Neuroendocrine convertase 2 (PCSK2); EC 3.4.21.94
12. Transport: Beta-endorphin (POMC) => Beta-endorphin (POMC) [Extracellular Space]

Regulation
Activation (+): Norepinephrine activation of Alpha-1A adrenergic receptor; Alpha-1A adrenergic receptor (ADRA1A) [Cell Membrane]; Norepinephrine [Extracellular Space]
Activation (+): Dopamine activation of dopamine receptor; Dopamine [Extracellular Space]; D(1A) dopamine receptor (DRD1) [Cell Membrane]
Activation (+): Beta-Endorphin activation of Mu-Type Receptor; Beta-endorphin (POMC) [Extracellular Space]; Mu-type opioid receptor (OPRM1) [Cell Membrane]
Activation (+): Serotonin activate of 5-hydroxytryptamine receptor 1A; 5-hydroxytryptamine receptor 1A (HTR1A) [Cell Membrane]; Serotonin [Extracellular Space]
Activation (+): Levomethadyl Acetate; Levomethadyl Acetate activation of Mu-type opioid receptor; Mu-type opioid receptor (OPRM1)

Linked pathways
Levomethadyl Acetate activation of Mu-type opioid receptor; Beta-Endorphin activation of Mu-Type Receptor; Serotonin activate of 5-hydroxytryptamine receptor 1A; Norepinephrine activation of Alpha-1A adrenergic receptor; Dopamine activation of dopamine receptor

References
PMID 2841104, PMID 7905839, PMID 7957926, PMID 7891175, PMID 11176968, PMID 10049321, PMID 8898206, PMID 1385409, PMID 1309651, PMID 7916667, PMID 9880589, PMID 10766861, PMID 10762351, PMID 9839820, PMID 16641997, PMID 21248752

Pathway: Levomethadyl Acetate Action Action Pathway (SMP0000677, PW000654)